Pathway: glycolysis
Organism: Prochlorococcus marinus (strain NATL2A)

Class: Carbohydrate degradation

Sub-pathway: D-glyceraldehyde 3-phosphate and glycerone phosphate from D-glucose
Step 2 of 4: Glucose-6-phosphate isomerase, gene pgi (PMN2A_0320), UniProt Q46L16, EC 5.3.1.9
  alpha-D-glucose 6-phosphate = beta-D-fructose 6-phosphate [RHEA:11816]
  Location: Cytoplasm
  Function: Catalyzes the reversible isomerization of glucose-6-phosphate to fructose-6-phosphate.
  Evidence for the pathway: by sequence model

Sub-pathway: D-glyceraldehyde 3-phosphate from glycerone phosphate
Step 1 of 1: Triosephosphate isomerase, gene tpiA (PMN2A_0382), UniProt Q46KV4, EC 5.3.1.1
  D-glyceraldehyde 3-phosphate = dihydroxyacetone phosphate [RHEA:18585]
  Location: Cytoplasm
  Function: Involved in the gluconeogenesis. Catalyzes stereospecifically the conversion of dihydroxyacetone phosphate (DHAP) to D-glyceraldehyde-3-phosphate (G3P).
  Evidence for the pathway: by sequence model

Sub-pathway: pyruvate from D-glyceraldehyde 3-phosphate
Step 2 of 5: Phosphoglycerate kinase, gene pgk (PMN2A_1562), UniProt Q46HH8, EC 2.7.2.3
  (2R)-3-phosphoglycerate + ATP = (2R)-3-phospho-glyceroyl phosphate + ADP [RHEA:14801]
  Location: Cytoplasm
  Evidence for the pathway: by sequence model
Step 3 of 5: 2,3-bisphosphoglycerate-independent phosphoglycerate mutase, gene gpmI (PMN2A_0966), UniProt Q46J72, EC 5.4.2.12
  (2R)-2-phosphoglycerate = (2R)-3-phosphoglycerate [RHEA:15901]
  Cofactors: Mn(2+)
  Function: Catalyzes the interconversion of 2-phosphoglycerate and 3-phosphoglycerate.
  Evidence for the pathway: by sequence model
Step 4 of 5: Enolase, gene eno (PMN2A_1575), UniProt Q46HG5, EC 4.2.1.11
  (2R)-2-phosphoglycerate = phosphoenolpyruvate + H2O [RHEA:10164]
  Cofactors: Mg(2+)
  Location: Cytoplasm. Secreted. Cell surface
  Evidence for the pathway: by sequence model
